# ModE regulon

Organism: Magnetospirillum magneticum AMB-1
Source: RegPrecise 3
Regulator type: Transcription factor
Regulation mode: repressor (activator)
Size: 5 genes in 3 operons
Method: comparative genomics reconstruction; positions are relative to the first gene's start codon

Regulated operons:
Operon modX
  Site: TCGAAATGTAGTTCATGTATATAGCGA at -289 (score 7)
  modX (amb2950): Predicted molibdenum binding protein
Operon modE
  Site: TCGTCATATAGTGCGCATACATGACGA at -39 (score 5.5)
  modE (amb2949): Molybdate-responsive transcriptional regulator ModE
Operon modA-modQ2-modD
  Site: TCGCTATATACATGAACTACATTTCGA at -47 (score 7)
  modA (amb2951): Molybdenum ABC transporter, periplasmic molybdenum-binding protein ModA (TC 3.A.1.8.1)
  modQ2 (amb2952): Predicted molybdenum delivery protein
  modD (amb2953): Molybdenum transport system protein ModD

Biological process: Molybdopterin biosynthesis
Effector: Molybdate
Regulator family: ModE
Regulator locus tag: amb2949
Regulog: ModE - Rhodospirillales
